Pathway: gluconeogenesis
Organism: Vesicomyosocius okutanii subsp. Calyptogena okutanii (strain HA)

Class: Carbohydrate biosynthesis

Member: Triosephosphate isomerase, gene tpiA (COSY_0977), UniProt A5CVF7, EC 5.3.1.1
  D-glyceraldehyde 3-phosphate = dihydroxyacetone phosphate [RHEA:18585]
  Location: Cytoplasm
  Function: Involved in the gluconeogenesis. Catalyzes stereospecifically the conversion of dihydroxyacetone phosphate (DHAP) to D-glyceraldehyde-3-phosphate (G3P).
  Evidence for the pathway: by sequence model
